NF1: pathway-derived functional interactions
Reactome functional interaction network. Organism: Homo sapiens.

NF1 acts on [activation] PRKACA.
NF1 acts on and is inhibited (-) by [activation, inhibition] INS.
NF1 is acted on by [catalysis] ADRM1, CUL3, KBTBD7, PSMA1, PSMA2, PSMA3, PSMA4, PSMA5, PSMA6, PSMA7, PSMB1, PSMB2, PSMB3, PSMB4, PSMB5, PSMB6, PSMB7, PSMC1, PSMC2, PSMC3, PSMC4, PSMC5, PSMC6, PSMD1, PSMD11, PSMD12, PSMD13, PSMD14, PSMD2, PSMD3, PSMD6, PSMD7, PSMD8, RBX1, SEM1.
NF1 is acted on by [expression control] CREB1, JUND, TFAP2A.
NF1 is functionally linked, without direction, to [same complex, shared input] ATF2, BRCA1, HRAS, KRAS, NRAS, POU2F1, SDC2, SPRED1.
NF1 is functionally linked, without direction, to [same reaction] FOXA2.
NF1 is functionally linked, without direction, to [shared input] RPS27A, UBA52, UBB, UBC.